Reaction: 1-18:1(9Z)-2-lysophosphatidylcholine (MNXM1091652) + Triacylglycerol (16:1(9Z)/16:1(9Z)/18:2(9Z,12Z)) (MNXM1094197) = Phosphatidylcholine(18:1(9Z)/18:2(9Z,12Z)) (MNXM1093766) + 1,2-Diacyl-sn-glycerol (dihexadec-9-enoyl, n-C16:1) (MNXM3774)
Not balanced or not checked.
Compounds:
- 1-18:1(9Z)-2-lysophosphatidylcholine (MNXM1091652; biggM:1agpc181)
- Triacylglycerol (16:1(9Z)/16:1(9Z)/18:2(9Z,12Z)) (MNXM1094197; biggM:tag1619Z1619Z182n6)
- Phosphatidylcholine(18:1(9Z)/18:2(9Z,12Z)) (MNXM1093766; biggM:pc1819Z182n6)
- 1,2-Diacyl-sn-glycerol (dihexadec-9-enoyl, n-C16:1) (MNXM3774; biggM:12dgr161), C35H64O5, charge 0, SMILES CCCCCCC=CCCCCCCCC(=O)OCC(CO)OC(=O)CCCCCCCC=CCCCCCC

The same reaction in each source database:
- BiGG: 1-18:1(9Z)-2-lysophosphatidylcholine + Triacylglycerol (16:1(9Z)/16:1(9Z)/18:2(9Z,12Z)) = 1,2-Diacyl-sn-glycerol (dihexadec-9-enoyl, n-C16:1) + Phosphatidylcholine(18:1(9Z)/18:2(9Z,12Z))

Names: Phospholipid: diacylglycerol acyltransferase (16:1(9Z)/16:1(9Z)/18:2(9Z,12Z))

Source identifiers: BiGG PLDAGAT_HDE_HDE_LNA_PC_6_c
MetaNetX MNXR161393
